Pathway: CDP-diacylglycerol biosynthesis
Organism: Shewanella baltica (strain OS195)

Class: Phospholipid metabolism

Sub-pathway: CDP-diacylglycerol from sn-glycerol 3-phosphate
Step 1 of 3: Glycerol-3-phosphate acyltransferase, gene plsB (Sbal195_4308), UniProt A9KUW7, EC 2.3.1.15
  sn-glycerol 3-phosphate + an acyl-CoA = a 1-acyl-sn-glycero-3-phosphate + CoA [RHEA:15325]
  Location: Cell inner membrane; Peripheral membrane protein; Cytoplasmic side
  Evidence for the pathway: by sequence model
